Diethylphosphoric acid (cpd04012) in ModelSEED biochemistry

formula C4H10O4P, charge -1, mass 153.0; SMILES CCOP(=O)([O-])OCC; InChIKey UCQFCFPECQILOL-UHFFFAOYSA-M

Synonyms: O,O-Diethylphosphoric acid; O,O-diethylphosphoric acid; diethyl hydrogen phosphate; diethyl phosphoric acid; diethylphosphate; phosphoric acid, diethyl ester

KEGG C06608; MetaCyc DIETHYLPHOSPHATE; ChEBI 140537

Formed in:
- H2O + DETP => H+ + H2S + Diethylphosphoric acid (rxn03782)
- H2O + Paraoxon => H+ + PNP + Diethylphosphoric acid (rxn03837, EC 3.1.8.1)
Consumed in:
- H2O + Diethylphosphoric acid => H+ + Ethanol + ethylphosphate (rxn25122, EC 3.1.3.-)